Pathway figure: Metabolic changes in cancer-associated neutrophils
Paper: Neutrophils: Orchestrators of the Malignant Phenotype. Brian E. Hsu, et al. Front Immunol. 2020;11:1778. PMC7433712, F2
Automatic matches of the figure's words to Homo sapiens gene names (unchecked): SLC2A1, SLC27A2

Caption: Metabolic changes in cancer-associated neutrophils. Neutrophils, which possess few mitochondria, are reliant on glycolysis to generate ATP to fuel effector functions such as phagocytosis, generation of reactive oxygen species, and NETosis. In cancer, neutrophils upregulate oxidative phosphorylation (OXPHOS) and fatty acid transporters to mediate many neutrophil functions; including migration and T cell suppression. Under nutrient limiting conditions, such as low glucose, neutrophils can reprogram their metabolism to break down fatty acids or utilize certain amino acids (glutamate, proline) to fuel pro-tumorigenic/pro-metastatic functions. PPP, pentose phosphate pathway; GLUT, glucose transporter; MCT, Monocarboxylate transporter 1; TCA, tricarboxylic acid cycle; FATP2, fatty acid transport protein 2; AA, arachidonic acid; PGE2, prostaglandin E2.
